Organism: Bos taurus
Type: enzyme
General function: Involved in selenium binding
Specific function: May be involved in a redox-related process (Potential)

## Associated metabolites
Selenium

Protein: Uncharacterized protein C17orf37 homolog (gene MIEN1, UniProt Q148C8, BMDBP01893)